Operon: mgsA
Organism: Escherichia coli K-12 MG1655
Source: RegulonDB 14.5
Location: 1026557-1027015, reverse strand
Promoter sequences: the transcription start is the capital letter

Genes in order:
1. mgsA (b0963): methylglyoxal synthase

Transcription units:
- mgsA, from promoter mgsAp, start -26 from mgsA, sequence gcctgtgcgcaggctttttcggtctttatcttgcagcgataagtgcttacagtaatctgtAggaaagttaactacggatgt. Weak evidence.
